Regulon: NiaR regulon
Species: Clostridium scindens ATCC 35704
Database: RegPrecise 3
Biological process: NAD biosynthesis
Effector: Niacin
Regulator family: NiaR
Regulator locus tag: CLOSCI_01550
Regulog: NiaR - Clostridia-3
Regulator type: Transcription factor
Regulation mode: repressor
Size: 5 genes in 2 operons
Method: comparative genomics reconstruction; positions are relative to the first gene's start codon

Regulated operons:
- nadA-nadB-nadC-niaR. Site: CTTATCTGTCTTGTCATATGTA at -10 (score 5.3). Genes: nadA (CLOSCI_01553): Quinolinate synthetase (EC 4.1.99.-); nadB (CLOSCI_01552): L-aspartate oxidase (EC 1.4.3.16); nadC (CLOSCI_01551): Quinolinate phosphoribosyltransferase [decarboxylating] (EC 2.4.2.19); niaR (CLOSCI_01550): NAD biosynthesis transcription regulator, HTH_11 family.
- niaY. Site: TTCAAATGACAAGACAGTTGTA at -53 (score 5.9). Genes: niaY (CLOSCI_02252): Predicted nicotinate-regulated transporter NiaY.
